EC 1.14.15.37: luteothin monooxygenase

Class: Oxidoreductases (EC 1.-.-.-) > Acting on paired donors, with incorporation or reduction of molecular oxygen. The oxygen incorporated need not be derived from O2 (EC 1.14.-.-) > With reduced iron-sulfur protein as one donor, and incorporation of one atom of oxygen (EC 1.14.15.-)
Reaction catalysed:
- luteothin + 4 reduced [2Fe-2S]-[ferredoxin] + 2 O2 + 4 H(+) = aureothin + 4 oxidized [2Fe-2S]-[ferredoxin] + 3 H2O
Rhea reactions: luteothin + 4 reduced [2Fe-2S]-[ferredoxin] + 2 O2 + 4 H(+) = aureothin + 4 oxidized [2Fe-2S]-[ferredoxin] + 3 H2O (RHEA:58824)
Comments:
- The enzyme, characterized from the bacterium Streptomyces thioluteus, is a bifunctional cytochrome P450 (heme-thiolate) protein that catalyzes both the hydroxylation of its substrate and formation of a furan ring, the final step in the biosynthesis of the antibiotic aureothin.
- In the bacteria Streptomyces orinoci and Streptomyces spectabilis an orthologous enzyme catalyzes a similar reaction that forms spectinabilin.
Cofactors recorded on its proteins: heme b (1)
Pathways recorded on its proteins:
- Antibiotic biosynthesis (1)
- Polyketide biosynthesis (1)

Swiss-Prot proteins (1 in 1 organisms):
- Streptomyces thioluteus: aurH (Q70KH6)
